A compound

[Properties]
  Formula: C10H12ClNO2
  Exact mass: 213.0557
  Mol weight: 213.66

[Classification]
  Pesticides > Pesticides > Herbicides > Carbanilate herbicides

Name of this compound: Chlorpropham
KEGG compound C14506
Also called: Chloropropham; N-3-Chlorophenylisopropylcarbamate

[Cross-references]
  CAS: 101-21-3
  PubChem: 17395506
  NIKKAJI: J4.015K
